SNORA36A (Homo sapiens): relations recorded in Comparative Toxicogenomics Database

SNORA36A is affected by aflatoxin B1 [PMID 27153756]; bisphenol A [PMID 31715268]; silicon dioxide [PMID 34973136].